CMSS1: innate immunity interactions
Curated in InnateDB. Organism: Homo sapiens.

LYL1 interacts with CMSS1 (physical association; CMSS1 dna). chromatin immunoprecipitation array, lymphocyte, chronic myeloid leukemia cell line, PMID 18160048